Candidate Homo sapiens genes, from OCR of the figure and alias matching: TNF, MAVS, TRAF1
Candidate Mus musculus genes, from OCR of the figure and alias matching: Tnf, Mavs, Traf1

Caption: High concentrations of DVGs significantly enhance type I/III interferon signaling by detecting and activating RIG-I-like receptors and MAVS signaling pathways. DVGs-rich cells activate the cell survival pathway by up-regulating TNF/TNFR2/TRAF1, and combine with a small amount of standard viral genome to maintain a persistent infection state
Paper: Identification, functional analysis, and clinical applications of defective viral genomes. Xiaowei Yan, et al. Front Microbiol. 2025;16(NA). PMC12310628, F2
Pathway figure: High concentrations of DVGs significantly enhance type I/III interferon signaling by detecting and activating RIG-I-like receptors and MAVS signaling pathways
